One lipid class (a kind of Globoside NOR1), from SwissLipids.
SMILES: [C@H]([C@@H](CCCCCCCCCCCCCCC)O)(NC(=O)*)CO[C@@H]1O[C@@H]([C@@H](O[C@@H]2O[C@@H]([C@H](O[C@@H]3[C@@H]([C@@H](O[C@H]4[C@@H]([C@H]([C@@H](O[C@@H]5[C@@H]([C@@H](O)[C@H]([C@@H](CO)O5)O)O)[C@H](O4)CO)O)NC(C)=O)[C@H]([C@@H](CO)O3)O)O)[C@@H]([C@H]2O)O)CO)[C@@H]([C@H]1O)O)CO

The entry described above is Globoside NOR1 (d18:0).